Model explaining the DEK1 pathway regulating cell wall composition
DEFECTIVE KERNEL1 (DEK1) Regulates Cell Walls in the Leaf Epidermis. Dhika Amanda, et al. Plant Physiol. 2016 Dec;172(4):2204-2218. PMC5129726, F7

Model explaining the DEK1 pathway regulating cell wall composition. DEK1 is proposed to respond to an external signal that initiates autolytic cleavage of the CALPAIN domain. The CALPAIN domain cleaves unknown, likely cytoplasmic, target proteins that act in signaling pathways to promote the expression of cell wall-related genes, including LTPs, XTHs, CGR2, GAUTs, and GALS2, as well as GA2OX8. Proteins encoded by these genes act to remodel the cell wall, for example, acting on xyloglucans and pectins. This leads to maintenance of the integrity of the cell wall, adhesion between cells, and regulated cell expansion.
